Compound: ICI D1694
KEGG compound C11372
Also called: ZD1694; Tomudex; Raltitrexed

Properties
  Formula: C21H22N4O6S
  Exact mass: 458.1260
  Mol weight: 458.49

Comment
  Same as: D01064

Cross-references
  CAS: 112887-68-0
  PubChem: 13546
  PDB-CCD: D16[PDBj]
  NIKKAJI: J409.820J
